Organism: Homo sapiens

Complexes listed under this subunit:
1. [this subunit] x4 [PDB; PDB:8xxq, PDB:9izv, PDB:9izu, PDB:9izx, PDB:9izw]

Subunit: ALDH6A1